menBEC
Bacillus subtilis 168, DBTBS 4.1

Genes
Genes Synonyms Direction Genome position Function COG ID
menF entC - 3152302..3153717 COG1169HQ
menD
- 3150563..3152305 COG1165H
ytxM ytfB - 3149751..3150575 COG0596R
menB
- 3148901..3149716 COG0447H
menE
- 3147350..3148810 COG0318IQ
menC ytfD - 3146238..3147353 COG4948MR

Operon evidence: Genome analysis
Reference: Lapidus A, et al. (1997), Driscoll JR & Taber HW (1992), Miller P, et al. (1988), Genbank AF008220
Comments: The readthrough terminator downstream of menB was found by RNA protection assays. An S1 nuclease experiment of the 5' end showed that menF and menD belong to the same operon. RNase protection assays showed that transcription of menB occurs from an upstream region in addition to the menB promoter, indicating that either no terminator or a readthrough terminator exists downstream of ytxM.

Promoters

Binding factor Regulation Location Absolute position Binding seq.(cis-element) Experimental evidence
SigA Promoter -45:+18 3153795..3153857 GCTTTGTTTCTTTTTCATTTCTGAAATTAGGTTTATAATAGGTAAGGCAGGCCATTTGGACTG Qin X, et al. (1996): PE
SigA Promoter -47:+17 3149688..3149751 ACTCATTCACATAGAGAATAAAAGGAGGTCATCATATGGCTGAATGGAAAACAAAACGGACATA Driscoll JR, et al. (1992): PE
SigA Promoter -50:+16 3148790..3148855 GCTGTTTTCTTTTCAATACAGACATTTTACCTCGGAGATGATGACATGCTGACAGAACAGCCCAAC Driscoll JR, et al. (1992): PE

Terminator

Terminator sequence Absolute position Position from stop codon Free energy [kcal/mol] Downstream of
AAAAAAGCATTTTGCTATTTTGAATAAATGAC
     >>>>   <<<<
3146221..3146231
7..17
-5.1
menC
TTGGACCGGCTGCTGACCCAGCCGGTTTTTTTATGTAAAT
     >>>>>>>      <<<<<<<
3146133..3146152
86..105
-13.4
menC
ACCAACAGCTTGAGACTTTGCGGTCCAAGCTGTTTTCTTTTCAATAC
     >>>>>>>>>>>>    <<<<<<<<<<<
3148852..3148878
23..49
-17.1
menB
